Hesperetin 7-O-glucoside
KEGG compound C16422

## Properties
  Formula: C22H24O11
  Exact mass: 464.1319
  Mol weight: 464.42

## Reactions
  UDP-glucose + Hesperetin <=> UDP + Hesperetin 7-O-glucoside (R08021, EC 2.4.1.185)
  Hesperetin 7-O-glucoside + UDP-L-rhamnose <=> Neohesperidin + UDP (R08022, EC 2.4.1.236)

## Pathways
  Flavonoid biosynthesis (map00941)

## Classification
  Lipids > PK  Polyketides > PK12 Flavonoids > PK1214 Flavanones
  Phytochemical compounds > Flavonoids > Flavonoids > Flavanones
  Glycosides > O-glycosides > Flavonoid glycosides > Flavanones
  Dietary phytochemicals [br08012.html] > Flavonoids

## Cross-references
  CAS: 31712-49-9
  PubChem: 47205720
  ChEBI: 59015
  LIPIDMAPS: LMPK12140378
  KNApSAcK: C00008297
  J-GLOBAL: J667.152G
